Organism: Homo sapiens

Regulation collected from pathway and interaction resources:
- PRKG1 (cGMP-dependent protein kinase 1) activates [this gene product] [HPRD, HPRD-phos, PhosphoSite, SIGNOR, iPTMnet; PMID 15107017]
- Phosphorylation at Ser78 by PRKG1 [KEA; PMID 15107017]
- Phosphorylation at Ser91 by PRKG1 [HPRD, PhosphoSite, SIGNOR; PMID 15107017]
- Binding partners, no direction known: CKS1B [HuRI, IntAct; PMID 25416956, 32296183]; EIF6 [HPRD, SPIKE; PMID 16169070]; MOB1A [HuRI, IntAct; PMID 25416956, 32296183]; RNF8 [HuRI, IntAct; PMID 25416956, 31515488, 32296183]; SDCBP [HuRI, IntAct; PMID 25416956, 32296183]; SEPTIN1 [HINT, IntAct; PMID 33961781, 32296183]; [this gene product] [HINT, HuRI, IntAct; PMID 23163726, 32910969, 25416956, 32296183]; SEPTIN6 [HINT, IntAct; PMID 33961781, 35271311, 25416956]; WBP2 [HPRD, SPIKE; PMID 16169070]

Intercellular roles and location: intracellular

Target: SEPTIN3
Identifier: Q9UH03
Protein name: Neuronal-specific septin-3